Cdca8 (MGI:MGI:1196274)
GO-CAM causal activity model. Organism: Mus musculus.

Annotated activities:
- Cdca8 has protein binding; input Birc5 [physical interaction: PMID 17881355]
Other statements:
- Cdca8 (located in chromocenter (part of spermatocyte)) [direct assay: PMID 19283064]